MDH2 (Homo sapiens): relations recorded in Comparative Toxicogenomics Database
Gene-to-gene relations here were derived automatically, often by joining two papers through a shared chemical. They need not mean that one gene acts on the other.

MDH2 has its expression controlled by FGF2 [PMID 37664457]; NAT10 [PMID 35877022].
MDH2 has its state changed by AQP7 [PMID 11972053, 32406909]; AQP9 [PMID 11972053, 19341753, 32406909]; AS3MT [PMID 28537708, 32406909]; CTSL [PMID 23968587, 32406909]; GSTO1 [PMID 16930657, 32406909]; OGA; PNP [PMID 12928150, 19248796, 32406909]; SLCO1B1 [PMID 16479312, 32406909].
MDH2 is affected by (-)-epigallocatechin 3-gallate [PMID 31195006]; 1-chloro-2,4-dinitrobenzene; 2,2',4,4'-Tetrabromodiphenyl ether [PMID 31675489]; 4,4'-sulfonyldiphenol [PMID 34186270]; Arsenic [PMID 19818359]; Bisphenol B [PMID 34186270]; FR900359 [PMID 37730182]; N-methyl-4-phenylpyridinium [PMID 24675778]; Vitamin E [PMID 19244175]; arsenite(3-) [PMID 32406909]; atrazine [PMID 22378314]; azoxystrobin [PMID 33512557]; benzo[a]pyrene [PMID 26238291]; bisphenol A [PMID 28273538, 31675489, 34186270, 37567409]; bisphenol F [PMID 34186270]; caffeine [PMID 31195006]; celastrol [PMID 17010675]; chloropicrin [PMID 26352163]; copper(II) sulfate [PMID 19549813]; decabromodiphenyl ether [PMID 31675489]; dinophysistoxin 1 [PMID 28939011]; doxorubicin [PMID 29803840]; enzyme inhibitor [PMID 23301498]; fenbendazole [PMID 35569513]; gedunin [PMID 17010675].
MDH2 is affected by ivermectin [PMID 32959892]; methyl methanesulfonate [PMID 23649840]; nickel dichloride [PMID 17018869]; ouabain [PMID 17268060]; ribonucleotide; sodium arsenite [PMID 34032870]; sunitinib [PMID 31533062]; thimerosal [PMID 27188386]; uranium atom [PMID 15672453]; valproic acid [PMID 23179753, 25979313].
MDH2 is in a complex with G3BP1.